ras1
Schizosaccharomyces pombe, Gene Ontology annotations (PomBase)

Regulator gene: SPAC17H9.09c, GTPase Ras1

Activated targets (1):
- byr2 (SPBC1D7.05), MAP kinase kinase kinase Byr2: target of protein serine/threonine kinase activator activity, experiment, during or as part of positive regulation of pheromone response MAPK cascade, PMID 7923372
